Relations of Homo sapiens beta-D-Gal-(1->3)-[alpha-Neu5Ac-(2->6)]-D-GalNAc-(1->4)-beta-D-Gal-(1->4)-beta-D-Glc-(1<->1')-Cer in Recon X, through Pathway Commons
Pathway Commons derived these pairs by rule from the database's reactions. Any PMIDs belong to those reactions, and may not test the pair.

beta-D-Gal-(1->3)-[alpha-Neu5Ac-(2->6)]-D-GalNAc-(1->4)-beta-D-Gal-(1->4)-beta-D-Glc-(1<->1')-Cer is produced from UDP-D-galactose(2-).
beta-D-Gal-(1->3)-[alpha-Neu5Ac-(2->6)]-D-GalNAc-(1->4)-beta-D-Gal-(1->4)-beta-D-Glc-(1<->1')-Cer is used to produce cytidine 5'-monophosphate(2-).
beta-D-Gal-(1->3)-[alpha-Neu5Ac-(2->6)]-D-GalNAc-(1->4)-beta-D-Gal-(1->4)-beta-D-Glc-(1<->1')-Cer reacts with CMP-N-acetyl-beta-neuraminate(2-).